4-Aminobutanal (cpd00434) in ModelSEED biochemistry

formula C4H10NO, charge 1, mass 88.0; SMILES [NH3+]CCCC=O; InChIKey DZQLQEYLEYWJIB-UHFFFAOYSA-O

Synonyms: 4-Aminobutyraldehyde; 4-amino-butyraldehyde; 4-aminobutyraldehyde; 4-ammoniobutanal cation; 4-ammoniobutanal(1+); 4-oxobutan-1-aminium; ABAL; Butyraldehyde, 4-amino-

KEGG C00555; MetaCyc 4-AMINO-BUTYRALDEHYDE; ChEBI 58264; BiGG 4abutn

Formed in:
- H2O + O2 + Putrescine => NH3 + H2O2 + 4-Aminobutanal (rxn00852, EC 1.4.3.10, 1.4.3.22)
- 2-Oxoglutarate + Putrescine <=> L-Glutamate + 4-Aminobutanal (rxn00856, EC 2.6.1.29, 2.6.1.82)
- H2O + O2 + Spermidine => H2O2 + 4-Aminobutanal + 1,3-Propanediamine (rxn01401, EC 1.5.3.14, 1.5.99.6)
- H2O + Spermidine + A <=> 4-Aminobutanal + 1,3-Propanediamine + AH2 (rxn06061, EC 1.5.99.6)
- H2O [inside] + Spermidine [inside] + Ubiquinone-6 [outside] => 4-Aminobutanal [inside] + 1,3-Propanediamine [inside] + Ubiquinol-6 [outside] (rxn09414)
- 4-Aminobutanal [inside] <=> 4-Aminobutanal [outside] (rxn09796)
- H2O + O2 + N-Acetylputrescine => H2O2 + 4-Aminobutanal + 3-Aminopropanal (rxn13146)
- Pyruvate + Putrescine <=> L-Alanine + 4-Aminobutanal (rxn14077, EC 2.6.1.-, 2.6.1.113)
- H2O + Spermidine + Acceptor <=> 4-Aminobutanal + 1,3-Propanediamine + Donor-H2 (rxn27209, EC 1.5.99.6)
- H2O + Spermidine + Sulfur-Acceptors <=> 2 H+ + 4-Aminobutanal + 1,3-Propanediamine + Donor-H2 (rxn48897)
Consumed in:
- H2O + NADP + 4-Aminobutanal => NADPH + 2 H+ + GABA (rxn01459, EC 1.2.1.3)
- H2O + NAD + 4-Aminobutanal => NADH + 2 H+ + GABA (rxn01851, EC 1.2.1.-, 1.2.1.19)
- 4-Aminobutanal <=> H2O + H+ + 1-Pyrroline (rxn05118, EC 2.6.1.82)
- 4-Aminobutanal + 1,3-Propanediamine + FADH2 => H2O + FAD + Spermidine (rxn13906)
- NH3 + 4-Aminobutanal => H2O + 4-iminobutan-1-amine (rxn58536)
- 4-Aminobutanal + 1,3-Propanediamine => H2O + Dehydrospermidine (rxn58913)
- NADH + H+ + 4-Aminobutanal + Cadaverine <=> H2O + NAD + N-(4-aminobutyl)-cadaverine (rxn59750)
- NADH + H+ + Putrescine + 4-Aminobutanal <=> H2O + NAD + Homospermidine (rxn59895)